Organism: Homo sapiens
Source: HTRIdb
Content: experimentally verified transcription factor binding to human genes, grouped by technique and paper

Chromatin Immunoprecipitation, PMID 21097529 (1):
- L1CAM (L1 cell adhesion molecule)

Electrophoretic Mobility Shift Assay, PMID 18632625 (2):
F2R, TERT

Transcription factor: PAX8 (paired box 8)
